Neuroprotective Effect of Hydrogen-Rich Saline against Neurologic Damage and Apoptosis in Early Brain Injury following Subarachnoid Hemorrhage: Possible Role of the Akt/GSK3B Signaling Pathway
Neuroprotective Effect of Hydrogen-Rich Saline against Neurologic Damage and Apoptosis in Early Brain Injury following Subarachnoid Hemorrhage: Possible Role of the Akt/GSK3β Signaling Pathway. Yuan Hong, et al. PLoS One. 2014;9(4):e96212. PMC3999200, F8

. The potential involved molecular mechanism underlying hydrogen-rich saline-mediated anti-apoptotic effect.

Automatic matches of the figure's words to Homo sapiens gene names (unchecked): AKT3, CASP8, TLR4, CASP10, CASP7, CASP6, AKT2, BCL2, CASP9, CASP5, RAC1, ACSM3, RAC2, RHOG, RAC3, GSK3B, CASP12, CASP14, CASP3, CASP4, CASP1, CASP2, AKT1
